EC 2.6.1.52: phosphoserine transaminase (BRENDA) (part 2 of 3)
Reaction: O-phospho-L-serine + 2-oxoglutarate = 3-phosphonooxypyruvate + L-glutamate

Function:
- conformational changes of the protein during the catalytic event concern (i) the neighborhood of K265 when the amino group is transferred to the cofactor to form PMP and (ii) movement of the gate-keeping loop (residues 391-401) upon binding of of 3-phosphohydroxypyruvate to 3-phosphoserine. The latter conformational change of the loop may likely be one of key elements that regulate catalytic activity of PSATs. The conserved catalytic lysine, which directly follows a hydrophobic beta-strand, is localized closer to the C-terminus than the Gly-rich region. PSATs have an aspartate residue which hydrogen bonds the pyridoxal ring N1 atom and precedes the Schiff base lysine by 20-50 amino acids. The complex structure with pyridoxamine shows the enzyme primes for a covalent binding of 3-phosphohydroxypyruvate. The complex structure with phopshoserine reveals the geminal diamine intermediate state; Arabidopsis thaliana [Sekula 2018]
- evolution (phosphoserine aminotransferases belong to the class IV of aminotransferases with the alpha-type fold. In general, this class of enzymes is characterized by the presence of two domains with mixed alpha/beta fold); Arabidopsis thaliana [Sekula 2018]
- evolution (the Arabidopsis genome contains three genes for the PGDH (At4g34200/PGDH1, At1g17745/ PGDH2, and At3g19480/ PGDH3), two genes for the PSAT (At4g35630/PSAT1, and At2g17630/PSAT2) and one gene for the PSP (At1g18640). The PSAT1 gene is the most expressed isoform in Arabidopsis thaliana); Arabidopsis thaliana [Wulfert 2018]
- malfunction (a growth phenotype is observed for PSAT1-silenced plants due to serine deficiency); Arabidopsis thaliana [Wulfert 2018]
- malfunction (a sericin-deficient silkworm strain exhibits a diminished expression of bmPSAT mRNA in the silk gland); Bombyx mori [Haque 2019]
- malfunction (deletion of 45 N-terminal residues (EhPSAT_DELTA45) results in an inactive protein, the structure shows a dimeric arrangement drastically different from that of the wild-type protein); Entamoeba histolytica [Singh 2019]
- metabolism (L-serine is involved in several important metabolic pathways in the protozoan parasite Entamoeba histolytica. Phosphoserine aminotransferase (PSAT) is a pyridoxal-5'phosphate (PLP)-dependent enzyme that catalyzes the second reversible step in the phosphoserine biosynthetic pathway producing L-serine); Entamoeba histolytica [Singh 2019]
- metabolism (enzyme PSAT catalyses the second step of phosphorylated pathway of serine biosynthesis); Niallia circulans, Alkalihalobacillus alcalophilus, Escherichia coli, Bos taurus, Ovis aries, Tetradesmus obliquus, Glycine max [Koivulehto 2020]
- metabolism (phosphoserine aminotransferase (PSAT) is a pyridoxal 5'-phosphate (PLP)-dependent enzyme that catalyzes the conversion of 3-phosphohydroxypyruvate (3-PHP) to 3-phosphoserine (PSer) in an L-glutamate (Glu)-linked reversible transamination reaction. This process in plants takes place in plastids. It is a part of the phosphorylated pathway of serine biosynthesis, one of three routes recognized in plant organisms that yield serine. In this three-step biotransformation, 3-phosphoglycerate (3-PGA) delivered from plastidial glycolysis and Calvin cycle is oxidized by 3-PGA dehydrogenase. Then, 3-PHP is subjected to transamination with Glu to yield PSer and 2-oxoglutarate (AKG). In the last step of the pathway, serine is produced by the action of phosphoserine phosphatase); Arabidopsis thaliana [Sekula 2018]
- metabolism (phosphoserine aminotransferase (bmPSAT) from Bombyx mori is responsible for L-serine biosynthesis. This pathway composed of D-3-phosphoglycerate dehydrogenase (EC 1.1.1.95), PSAT, and phosphoserine phosphatase (PSP, EC 3.1.3.3) is crucial for the de novo production of L-serine from a glycolytic intermediate, 3-phosphoglycerate); Bombyx mori [Haque 2019]
- metabolism (the serine biosynthesis pathway consists of three sequential reactions that are catalyzed by 3-phosphoglycerate dehydrogenase (PGDH), 3-phosphoserine aminotransferase (PSAT), and 3-phosphoserine phosphatase (PSP) enzymes, all localized in the plastids. Serine biosynthesis pathways in plants, overview); Arabidopsis thaliana [Wulfert 2018]
- metabolism (transcriptional regulators TAZ and YAP (TAZ/YAP) promote glutamine dependence in breast cancer cells and activate the expression of glutamine-utilizing transaminases to support cell growth. TAZ and YAP induce glutamic-oxaloacetic transaminase (GOT1, EC 2.6.1.64) and phosphoserine aminotransferase (PSAT1) expression. Transcriptional regulators TAZ/YAP activity positively correlates with transaminase expression in breast cancer patients, while transaminase inhibitor aminooxyacetate (AOA) represses cell growth in a TAZ/YAP-dependent manner. Thus, transamination is a potential vulnerable metabolic requirement for TAZ/YAP-driven breast cancer); Homo sapiens [Yang 2018]
- physiological function (enzyme forms a protein-protein complex with D-phosphoglycerate dehydrogenase, which has a 1:1 stoichiometry. Ionic interactions play a significant role in complex formation and stability. The nucleotide binding domain of D-phosphoglycerate dehydrogenase specifically interacts with the enzyme. The purified nucleotide binding domain of D-phosphoglycerate dehydrogenase interacts with phosphoserine transaminase. The reactions catalyzed by the complex suggest a possibility of substrate channelling in the protein complex); Entamoeba histolytica [Mishra 2012b]
- physiological function (enzyme is part of the phosphoserine pathway for serine synthesis. A model approach indicates a 3060% contribution of the phosphoserine pathway to the overall serine pool); Synechocystis sp. [Klemke 2015]
- physiological function (hepatic PSAT1 expression and liver serine levels are reduced in genetically engineered leptin receptor-deficient (db/db) mice and high-fat diet (HFD)-induced diabetic mice. Overexpression of PSAT1 by adenovirus expressing PSAT1 improves insulin signaling and insulin sensitivity in vitro and in vivo under normal conditions. Opposite effects are observed when PSAT1 is knocked down by small hairpin RNA specific for PSAT1. Overexpression of PSAT1 also significantly ameliorates insulin resistance in diabetic mice. PSAT1 inhibits the expression of hepatic tribbles homolog TRB3 in vitro and in vivo. Serine mediates PSAT1 regulation of TRB3 expression and insulin signaling in vitro); Homo sapiens [Yu 2015]
- physiological function (phosphoserine aminotransferase (bmPSAT) from Bombyx mori is responsible for L-serine biosynthesis. bmPSAT may play an important role in synthesizing and supplying L-serine in the larva of Bombyx mori. The silk gland is the sole organ in which silk is synthesized and secreted in the silkworm. Silk is composed of two types of proteins: sericin and fibroin, both of which contain high levels of L-serine and glycine); Bombyx mori [Haque 2019]
- physiological function (phosphoserine aminotransferase1 is part of the phosphorylated pathways for serine biosynthesis and essential for light and sugar-dependent growth promotion); Arabidopsis thaliana [Wulfert 2018]

Expression:
- no significant changes in the mRNA expression levels of phosphoglycerate dehydrogenase and phosphoserine aminotransferase occur after the incubation of L-serine with Acanthamoeba castellanii; Acanthamoeba castellanii [Deng 2015]
- down-regulated (GOT1 expression level is reduced in TAZ/YAP siRNA knockout cells. The inhibition of transamination preferentially suppresses those breast cancer cells that express high levels of TAZ/YAP (e.g. MDA-MB-231 and HCC38 cells ), not TAZ/YAP-low-level expressing cell lines (e.g. BT474 and HMT-3522 S1)); Homo sapiens [Yang 2018]
- down-regulated (mRNA expression levels of the PSAT gene are down-regulated under both low- and high-temperature stress); Antheraea pernyi [Wang 2013]
- up-regulated (PSAT1 is overexpressed in colorectal tumor samples); Homo sapiens [Vie 2008]
- up-regulated (transcriptional regulators TAZ and YAP (TAZ/YAP) promote glutamine dependence in breast cancer cells and activate the expression of glutamine-utilizing transaminases to support cell growth. TAZ/YAP induce glutamic-oxaloacetic transaminase (GOT1) and phosphoserine aminotransferase (PSAT1) expression. TAZ and YAP are required for glutamine-utilizing transaminase expression in breast cancer cells); Homo sapiens [Yang 2018]

Localisation:
- chloroplast; Spinacia oleracea, Arabidopsis thaliana [Saito 1997, Wulfert 2018]
- chloroplast (isozyme PSAT1 has a truncated 71-residue-long chloroplast targeting signal peptide); Arabidopsis thaliana [Sekula 2018]
- cytosol; Homo sapiens [Donini 2009]
- membrane (inner part of the cell membrane); Acanthamoeba castellanii [Deng 2015]
- plastid; Spinacia oleracea, Arabidopsis thaliana [Saito 1997, Ho 1998]
- proplastid; Spinacia oleracea [Saito 1997]

Source tissue:
- PSAT1 is the most expressed isoform and the expression of both genes is higher in root than in shoot tissue. In 10-days-old plants the activity of both PSAT gene promoters is high in the shoot apical meristem (SAM), the root apical meristem (RAM), in the vasculature of the hypocotyl and in the vasculature of roots, whereas the PSAT1 promoter is additionally active in the vasculature tissue of cotyledons and young leaves. Specific expression pattern of PSAT genes, overview; Arabidopsis thaliana [Wulfert 2018]
- RNA is present in all tissues examined including hemolymph, fat body, midgut, silk gland, integument, malpighian tubules, testes, ovary, brain and muscle; Antheraea pernyi [Wang 2013]
- the alkaliphilic microbe grows optimally at pH 9.5-10.5; Niallia circulans [Koivulehto 2020]
- the enzyme activity in strain p50T is higher compared to strain b94; Bombyx mori [Haque 2019]
- very weak mRNA expression in thymus,prostate, testis and colon; Homo sapiens [Baek 2003]
- brain; Ovis aries [Hirsch 1967, Hirsch-Kolb 1971, Koivulehto 2020]
- brain (mRNA expressed in); Homo sapiens [Baek 2003]
- breast cancer cell (transcriptional regulators TAZ/YAP activity positively correlates with transaminase expression in breast cancer patients); Homo sapiens [Yang 2018]
- BT-474 cell; Homo sapiens [Yang 2018]
- colonic cancer cell (PSAT1 is overexpressed in colon tumors); Homo sapiens [Vie 2008]
- cotyledon; Arabidopsis thaliana [Wulfert 2018]
- esophageal squamous cell carcinoma cell; Homo sapiens [Liu 2016]
- fat body (high expression level); Bombyx mori [Haque 2019]
- HCC-38 cell; Homo sapiens [Yang 2018]
- HEK-293T cell; Homo sapiens [Liu 2016]
- hemocyte (low expression level); Bombyx mori [Haque 2019]
- HMT-3522 S1 cell; Homo sapiens [Yang 2018]
- HT-29 cell; Homo sapiens [Vie 2008]
- kidney (mRNA expressed in); Homo sapiens [Baek 2003]
- larva; Bombyx mori [Haque 2019]
- leaf; Spinacia oleracea, Arabidopsis thaliana [Saito 1997, Wulfert 2018, Sekula 2018]
- liver; Bos taurus [Basurko 1999, Koivulehto 2020]
- liver (mRNA expressed in); Homo sapiens [Baek 2003]
- LS-174T cell; Homo sapiens [Vie 2008]
- malpighian tubule (transcript level is the most abundant in malpighian tubules); Antheraea pernyi [Wang 2013]
- MDA-MB-231 cell; Homo sapiens [Yang 2018]
- midgut (high expression level); Bombyx mori [Haque 2019]
- ovary (moderate expression level); Bombyx mori [Haque 2019]
- pancreas (mRNA expressed in); Homo sapiens [Baek 2003]
- root; Arabidopsis thaliana [Ho 1998, Wulfert 2018]
- root nodule; Glycine max [Koivulehto 2020]
- seedling; Arabidopsis thaliana [Ho 1998]
- shoot; Arabidopsis thaliana [Ho 1998, Wulfert 2018]
- silk gland (middle silk gland, high expression level); Bombyx mori [Haque 2019]
- SW-48 cell; Homo sapiens [Vie 2008]
- SW-480 cell; Homo sapiens [Vie 2008]
- SW-620 cell; Homo sapiens [Vie 2008]
- testis (moderate expression level); Bombyx mori [Haque 2019]
- WiDr cell; Homo sapiens [Vie 2008]

Variants:
- PSAT1-silenced lines (ts-psat1.1 and ts-psat1.2) are generated for functional characterization using a microRNA-based approach. Overexpression of the artificial PSAT1-silencing construct in Arabidopsis thaliana leads to a significant reduction of PSAT1 expression, which subsequently results in a strong inhibition of growth. The expression of the PSAT2 gene is unaltered in PSAT1-silenced plants, phenotype, overview; Arabidopsis thaliana [Wulfert 2018]
- PSAT1-silenced lines (ts-psat1.1 and ts-psat1.2) are generated for functional characterization using a microRNA-based approach. The expression of the PSAT2 gene is unaltered in PSAT1-silenced plants, phenotype, overview; Arabidopsis thaliana [Wulfert 2018]
- deletion of the 45 N-terminal residues in mutant EhPSAT_DELTA45 results in an inactive protein, the structure shows a dimeric arrangement drastically different from that of the wild-type protein, with the two monomers translated and rotated by almost 180° with respect to each other, causing a rearrangement of the active site to which cofactor PLP is unable to bind. Deletions of first N-terminal 15 (EhPSAT_DELTA15) and four 11th to 14th residues (EhPSAT_DELTA4) yield up to 98% and 90% decrease in activity, respectively. Absence of aldimine linkage between PLP-Lys in the crystal structure of EhPSAT_DELTA4 mutant explains the decrease in activity and describes the importance of these N-terminal residues; Entamoeba histolytica [Singh 2019]
- mutant C2-A'; Tetradesmus obliquus [Koivulehto 2020]
- phosphoserine aminotransferase (SerC) from Escherichia coli strain MG1655 is engineered to catalyze the deamination of homoserine to 4-hydroxy-2-oxobutyrate, a key reaction in producing 1,3-propanediol (1,3-PDO) from glucose in a distinct glycerol-independent metabolic pathway. An computation-based rational approach is used to change the substrate specificity of SerC from L-phosphoserine to L-homoserine, molecular dynamics simulations and virtual screening are combined to predict mutation sites. The coexpression of best mutant SerCR42W/R77W with Escherichia coli pyruvate decarboxylase and alcohol dehydrogenase results in production of 3.03 g/l of 1,3-PDO in fed-batch fermentation, which is 13fold higher than in the wild-type strain. Method evaluation, overview; Escherichia coli [Zhang 2019]
- H41K (site-directed mutagenesis); Escherichia coli [Zhang 2019]
- H41Q (site-directed mutagenesis); Escherichia coli [Zhang 2019]
- H41Y (site-directed mutagenesis); Escherichia coli [Zhang 2019]
- K2G (site-directed mutagenesis); Niallia circulans [Koivulehto 2020]
- R42E (site-directed mutagenesis); Escherichia coli [Zhang 2019]
- R42K (site-directed mutagenesis); Escherichia coli [Zhang 2019]
- R42Q (site-directed mutagenesis); Escherichia coli [Zhang 2019]
- R42W (site-directed mutagenesis, the mutant exhibits high activity toward L-homoserine with a low activity toward L-phosphoserine); Escherichia coli [Zhang 2019]
- R42W/R329G (site-directed mutagenesis); Escherichia coli [Zhang 2019]
- R42W/R329H (site-directed mutagenesis); Escherichia coli [Zhang 2019]
- R42W/R329Q (site-directed mutagenesis); Escherichia coli [Zhang 2019]
- R42W/R77E (site-directed mutagenesis); Escherichia coli [Zhang 2019]
- R42W/R77I (site-directed mutagenesis); Escherichia coli [Zhang 2019]
- R42W/R77S (site-directed mutagenesis); Escherichia coli [Zhang 2019]
- R42W/R77T (site-directed mutagenesis); Escherichia coli [Zhang 2019]
- R42W/R77W (site-directed mutagenesis); Escherichia coli [Zhang 2019]
- R42W/R77W (site-directed mutagenesis, best engineered mutant showing 4.2fold increased activity with L-homoserine compared to wild-type enzyme, the activity toward the natural substrate L-phosphoserine is highly reduced in the mutant enzyme); Escherichia coli [Zhang 2019]
- R42W/R77WH328E (site-directed mutagenesis, very low activity with L-homoserine); Escherichia coli [Zhang 2019]
- R42W/R77WH328K (site-directed mutagenesis, no activity with L-homoserine); Escherichia coli [Zhang 2019]
- R42W/R77WH328L (site-directed mutagenesis); Escherichia coli [Zhang 2019]
- R42W/R77WH328Y (site-directed mutagenesis); Escherichia coli [Zhang 2019]
- W101A (about 5% of wild-type activity, with very little global conformational change upon the mutation. An average minimum root mean square fluctuation per residue is observed for the wild-type protein as compared to mutants. In mutant W101A, there are no big fluctuations but the stacking interaction is lost due to side chain truncation); Entamoeba histolytica [Mishra 2012a]
- W101F (about 70% of wild-type activity, with very little global conformational change upon the mutation. An average minimum root mean square fluctuation per residue is observed for the wild-type protein as compared to mutants. The stacking interaction for mutants W101F and W101H are not as prominent as for the wild-type protein); Entamoeba histolytica [Mishra 2012a]
- W101H (about 20% of wild-type activity, with very little global conformational change upon the mutation. An average minimum root mean square fluctuation per residue is observed for the wild-type protein as compared to mutants. The stacking interaction for mutants W101F and W101H are not as prominent as for the wild-type protein); Entamoeba histolytica [Mishra 2012a]

Subunits:
- enzyme forms a protein-protein complex with D-phosphoglycerate dehydrogenase, which has a 1:1 stoichiometry. Ionic interactions play a significant role in complex formation and stability. The nucleotide binding domain of D-phosphoglycerate dehydrogenase specifically interacts with the enzyme. The purified nucleotide binding domain of D-phosphoglycerate dehydrogenase interacts with phosphoserine transaminase. The reactions catalyzed by the complex suggest a possibility of substrate channelling in the protein complex; Entamoeba histolytica [Mishra 2012b]
- the crystal asymmetric unit with four subunits represents two functional AtPSAT1 dimers. The subunit of AtPSAT1 consists of two domains with mixed alpha/beta topology. This is a typical fold of class IV of the alpha-type aminotransferases with a much larger N-terminal catalytic domain and a smaller C-terminal domain. Hydrophobic core of the N-terminal domain is constituted by a seven-stranded beta-sheet with one anti-parallel strand. Subunit structure model, overview; Arabidopsis thaliana [Sekula 2018]
- x * 39000, recombinant enzyme mutant R42W/R77W, SDS-PAGE; Escherichia coli [Zhang 2019]
- x * 39500-40500, recombinant enzyme, SDS-PAGE, x * 40200, about, sequence calculation; Alkalihalobacillus alcalophilus [Koivulehto 2020]
- x * 40090, calculated; Antheraea pernyi [Wang 2013]
- x * 40199, sequence calculation, x * 66000, recombinant SUMO-His6-tagged enzyme, SDS-PAGE; Bombyx mori [Haque 2019]
- x * 43800, calculated, x * 47000, SDS-PAGE; Acanthamoeba castellanii [Deng 2015]
- dimer (2 * 37000, homodimer, SDS-PAGE); Niallia circulans [Battchikova 1996]
- dimer (2 * 40000, SDS-PAGE); Tetradesmus obliquus [Stolz 1993]
- dimer (2 * 41000, SDS-PAGE, including peptide linker); Synechocystis sp. [Klemke 2015]
- dimer (2 * 43000, SDS-PAGE); Bos taurus [Lund 1987, Basurko 1999]
- dimer (crystallization data); Alkalihalobacillus alcalophilus [Dubnovitsky 2005b]
- homodimer (2 * 38000-39800, recombinant enzyme mutant K2G, SDS-PAGE, 2 * 39793, sequence calculation); Niallia circulans [Koivulehto 2020]
- homodimer (2 * 39000-40000, SDS-PAGE, 2 * 39834, sequence calculation); Escherichia coli [Koivulehto 2020]
- homodimer (2 * 40000, SDS-PAGE); Tetradesmus obliquus [Koivulehto 2020]
- homodimer (2 * 43000, SDS-PAGE); Bos taurus [Koivulehto 2020]
- homodimer (PSAT isoform 1 is a dimeric S-shaped protein); Arabidopsis thaliana [Sekula 2018]

Molecular weight:
- 155000 Da (gel filtration, protein-protein complex with D-phosphoglycerate dehydrogenase, which has a 1:1 stoichiometry); Entamoeba histolytica [Mishra 2012b]
- 35200 Da (PSATalpha, predicted from cDNA); Homo sapiens [Baek 2003]
- 36000 Da (PdxC(SerC) protein); Escherichia coli [Drewke 1996]
- 37000 Da (2 * 37000, homodimer, SDS-PAGE); Niallia circulans [Battchikova 1996]
- 39790 Da (predicted from cDNA); Niallia circulans [Battchikova 1996]
- 40000 Da (2 * 40000, SDS-PAGE); Tetradesmus obliquus [Stolz 1993]
- 40000 Da (PSATbeta, predicted from cDNA); Homo sapiens [Baek 2003]
- 40090 Da; Antheraea pernyi [Wang 2013]
- 41000 Da; Synechocystis sp. [Klemke 2015]
- 41000 Da (SDS-PAGE); Arabidopsis thaliana [Ho 1998]
- 41680 Da (deduced from amino acid sequence); Methanothermobacter thermautotrophicus [Tanaka 1994]
- 43000 Da (2 * 43000, SDS-PAGE); Bos taurus [Lund 1987, Basurko 1999]
- 43800 Da; Acanthamoeba castellanii [Deng 2015]
- 47000 Da; Acanthamoeba castellanii [Deng 2015]
- 66000 Da (recombinant enzyme K2G, gel filtration); Niallia circulans [Koivulehto 2020]
- 68000 Da (gel filtration); Escherichia coli [Koivulehto 2020]
- 70000 Da (gel filtration); Niallia circulans [Battchikova 1996]
- 77000 Da (calculated from Stokes radius); Bos taurus [Lund 1987]
- 77000 Da (gel filtration); Bos taurus [Koivulehto 2020]
- 79000 Da (MalE/PdxC(SerC) fusion protein, Coomassie blue stained SDS-PAGE); Escherichia coli [Drewke 1996]
- 79800-81200 Da; Escherichia coli [Koivulehto 2020]
- 80000 Da (about, detagged recombinant enzyme, gel filtration); Arabidopsis thaliana [Sekula 2018]
- 80000 Da (gel filtration); Tetradesmus obliquus [Stolz 1993, Koivulehto 2020]
- 84000 Da (gel filtration); Synechocystis sp. [Klemke 2015]
- 85000 Da (gel filtration); Glycine max [Koivulehto 2020]
- 90700 Da (sedimentation equilibrium); Bos taurus [Koivulehto 2020]
- 90700 Da (sedimentation equilibrium ultracentrifugation); Bos taurus [Lund 1987]
- 96000 Da (Trautman modification of the Archibald approach to equilibrium method); Ovis aries [Hirsch 1967]
- 96000 Da (sedimentation equilibrium); Ovis aries [Koivulehto 2020]

pH optimum:
- 6.8-7.2; Bos taurus [Basurko 1989, Koivulehto 2020]
- 6.8-8.2; Tetradesmus obliquus [Stolz 1995, Koivulehto 2020]
- 7 (phosphoserine with 2-oxoglutarate as amino acceptor); Tetradesmus obliquus [Stolz 1995]
- 7.4 (assay at); Homo sapiens [Donini 2009]
- 7.5-8.5; Escherichia coli [Koivulehto 2020]
- 7.5-9 (broad optimum); Glycine max [Koivulehto 2020]
- 8; Bombyx mori [Haque 2019]
- 8-8.5 (formation of 3-phosphohydroxypyruvate); Entamoeba histolytica [Ali 2006]
- 8-9 (formation of O-phospho-L-serine); Entamoeba histolytica [Ali 2006]
- 8.1-8.2; Ovis aries [Koivulehto 2020]
- 8.15; Ovis aries [Hirsch 1967, Hirsch-Kolb 1971]
- 8.2 (assay at); Escherichia coli [Zhang 2019]
- 8.5; Entamoeba histolytica [Singh 2019]
- 8.5 (assay at); Homo sapiens [Yang 2018]
- 9 (narrow optimum); Alkalihalobacillus alcalophilus [Dubnovitsky 2005b]
- 9 (phosphoserine synthesis); Niallia circulans [Kapetaniou 2006]
- 9.4; Alkalihalobacillus alcalophilus [Koivulehto 2020]
- 9.5; Niallia circulans [Koivulehto 2020]

pH range:
- 2-12 (80% of maximal activity within this range); Bombyx mori [Haque 2019]
- 4-10 (50% of maximal activity within this range); Bombyx mori [Haque 2019]
- 5-9.5; Tetradesmus obliquus [Stolz 1995]
- 5.5-11 (about 75% of maximal activit at pH 5.5 and pH 11.0, formation of 3-phosphohydroxypyruvate); Entamoeba histolytica [Ali 2006]
- 6.5-12 (activity range, profile overview); Niallia circulans, Alkalihalobacillus alcalophilus [Koivulehto 2020]
- 7-10 (about 50% of maximal activity at pH 7.0 and at pH 10.0, formation of O-phospho-L-serine); Entamoeba histolytica [Ali 2006]
- 7.8-8.8; Escherichia coli [Drewke 1996]
- 7.8-8.8 (at pH 7.8 about 45% of maximum activity, at pH 8.8 about 35% of maximum activity); Ovis aries [Hirsch 1967]
- 8-9.5 (pH 8.0: about 50% of maximal activity, pH 9: about 60% of maximal activity, phosphoserine synthesis); Niallia circulans [Kapetaniou 2006]

References:
[Hirsch 1967] Hirsch, H.; Greenberg, D.M. Studies on phosphoserine aminotransferase of sheep brain (1967), J. Biol. Chem., 242, 2283-2287.
[Hirsch-Kolb 1971] Hirsch-Kolb, H.; Greenberg, D.M. Phosphoserine aminotransferase (sheep brain) (1971), Methods Enzymol., 17B, 331-334.
[Lund 1987] Lund, K.; Merrill, D.K.; Guynn, R.W. Purification and properties of phosphoserine aminotransferase from bovine liver (1987), Arch. Biochem. Biophys., 254, 319-328.
[Basurko 1989] Basurko, M.J.; Marche, M.; Darriet, M.; Cassaigne, A. Catalytic properties and specificity of phosphoserine aminotransferase from beef liver (1989), Biochem. Soc. Trans., 17, 787-788.
[Stolz 1993] Stolz, M.; Doernemann, D. Purification, charcterization and N-terminal sequence of phosphoserine aminotransferase from the green alga Scenedesmus obliquus, mutant C-2 A' (1993), Z. Naturforsch. C, 49c, 63-69.
[Tanaka 1994] Tanaka, T.; Yamamoto, S.; Moriya, T.; Taniguchi, M.; Hayashi, H.; Kagamiyama, H.; Oi, S. Aspartate aminotransferase from a thermophilic formate-utilizing methanogen, Methanobacterium thermoformicicum strain SF-4: relation to serine and phosphoserine aminotransferases, but not to the aspartate aminotransferase family (1994), J. Biochem., 115, 309-317.
[Stolz 1995] Stolz, M.; Doernemann, D. Kinetic characteristics, substrate specificity and catalytic properties of phosphoserine aminotransferase from the green alga Scenedesmus obliquus, mutant C-2A' (1995), Z. Naturforsch. C, 50c, 630-637.
[Battchikova 1996] Battchikova, N.; Himanen, J.P.; Ahjolahti, M.; Korpela, T. Phosphoserine aminotransferase from Bacillus circulans subsp. alkalophilus: purification, gene cloning and sequencing (1996), Biochim. Biophys. Acta, 1295, 187-194.
[Saito 1997] Saito, K.; Takagi, Y.; Ling, H.C.; Takahashi, H.; Noji, M. Molecular cloning, characterization and expression of cDNA encoding phosphoserine aminotransferase involved in phosphorylated pathway of serine biosynthesis from spinach (1997), Plant Mol. Biol., 33, 359-366.
[Ho 1998] Ho, C.L.; Noji, M.; Saito, M.; Yamazaki, M.; Saito, K. Molecular characterization of plastidic phosphoserine aminotransferase in serine biosynthesis from Arabidopsis (1998), Plant J., 16, 443-452.
[Basurko 1999] Basurko, M.J.; Marche, M.; Darriet, M.; Cassaigne, A. Phosphoserine aminotransferase, the second step-catalyzing enzyme for serine biosynthesis (1999), IUBMB Life, 48, 525-529.
[Baek 2003] Baek, J.Y.; Jun do, Y.; Taub, D.; Kim, Y.H. Characterization of human phosphoserine aminotransferase involved in the phosphorylated pathway of L-serine biosynthesis (2003), Biochem. J., 373, 191-200.
[Dubnovitsky 2005b] Dubnovitsky, A.P.; Kapetaniou, E.G.; Papageorgiou, A.C. Enzyme adaptation to alkaline pH: atomic resolution (1.08 A) structure of phosphoserine aminotransferase from Bacillus alcalophilus (2005), Protein Sci., 14, 97-110.
[Ali 2006] Ali, V.; Nozaki, T. Biochemical and functional characterization of phosphoserine aminotransferase from Entamoeba histolytica, which possesses both phosphorylated and non-phosphorylated serine metabolic pathways (2006), Mol. Biochem. Parasitol., 145, 71-83.
[Kapetaniou 2006] Kapetaniou, E.G.; Thanassoulas, A.; Dubnovitsky, A.P.; Nounesis, G.; Papageorgiou, A.C. Effect of pH on the structure and stability of Bacillus circulans ssp. alkalophilus phosphoserine aminotransferase: thermodynamic and crystallographic studies (2006), Proteins, 63, 742-753.
[Vie 2008] Vie, N.; Copois, V.; Bascoul-Mollevi, C.; Denis, V.; Bec, N.; Robert, B.; Fraslon, C.; Conseiller, E.; Molina, F.; Larroque, C.; Martineau, P.; Del Rio, M.; Gongora, C. Overexpression of phosphoserine aminotransferase PSAT1 stimulates cell growth and increases chemoresistance of colon cancer cells (2008), Mol. Cancer, 7, 14.
[Mishra 2012a] Mishra, V.; Kumar, A.; Ali, V.; Nozaki, T.; Zhang, K.Y.; Bhakuni, V. Role of conserved active site tryptophan-101 in functional activity and stability of phosphoserine aminotransferase from an enteric human parasite (2012), Amino Acids, 43, 483-491.
[Mishra 2012b] Mishra, V.; Kumar, A.; Ali, V.; Nozaki, T.; Zhang, K.Y.; Bhakuni, V. Novel protein-protein interactions between Entamoeba histolyticad-phosphoglycerate dehydrogenase and phosphoserine aminotransferase (2012), Biochimie, 94, 1676-1686.
[Drewke 1996] Drewke, C., Klein, M.; Clade, D.; Arenz, A.; Muller, R.; Leistner, E. 4-O-phosphoryl-L-threonine, a substrate of the pdxC(serC) gene product involved in vitamin B6 biosynthesis (1996), FEBS Lett., 390, 179-82.
[Donini 2009] Donini, S.; Ferrari, M.; Fedeli, C.; Faini, M.; Lamberto, I.; Marletta, A.S.; Mellini, L.; Panini, M.; Percudani, R.; Pollegioni, L.; Caldinelli, L.; Petrucco, S.; Peracchi, A. Recombinant production of eight human cytosolic aminotransferases and assessment of their potential involvement in glyoxylate metabolism (2009), Biochem. J., 422, 265-272.
[Wang 2013] Wang, Z.; Jiang, Y.; Sun, Y.; Li, Q.; Li, Y.; Du, Z.; Liu, Y.; Qin, L. Molecular characterization of a phosphoserine aminotransferase gene in Antheraea pernyi and assessment of its value for phylogenetic inference (2013), Biochem. Syst. Ecol., 48, 293-300.
[Liu 2016] Liu, B.; Jia, Y.; Cao, Y.; Wu, S.; Jiang, H.; Sun, X.; Ma, J.; Yin, X.; Mao, A.; Shang, M. Overexpression of phosphoserine aminotransferase 1 (PSAT1) predicts poor prognosis and associates with tumor progression in human esophageal squamous cell carcinoma (2016), Cell. Physiol. Biochem., 39, 395-406.
[Yu 2015] Yu, J.; Xiao, F.; Guo, Y.; Deng, J.; Liu, B.; Zhang, Q.; Li, K.; Wang, C.; Chen, S.; Guo, F. Hepatic phosphoserine aminotransferase 1 regulates insulin sensitivity in mice via Tribbles Homolog 3 (2015), Diabetes, 64, 1591-1602.
[Klemke 2015] Klemke, F.; Baier, A.; Knoop, H.; Kern, R.; Jablonsky, J.; Beyer, G.; Volkmer, T.; Steuer, R.; Lockau, W.; Hagemann, M. Identification of the light-independent phosphoserine pathway as an additional source of serine in the cyanobacterium Synechocystis sp. PCC 6803 (2015), Microbiology, 161, 1050-1060.
[Deng 2015] Deng, Y.; Wu, D.; Tachibana, H.; Cheng, X. Molecular cloning and expression of phosphoglycerate dehydrogenase and phosphoserine aminotransferase in the serine biosynthetic pathway from Acanthamoeba castellanii (2015), Parasitol. Res., 114, 1387-1395.
[Haque 2019] Haque, M.R.; Hirowatari, A.; Koyanagi, A.; Ichinose, T.; Abiru, M.; Mohri, S.; Furuya, S.; Yamamoto, K. Molecular characterization and expression analysis of a phosphoserine aminotransferase involving L-serine synthesis from silkworm, Bombyx mori (2019), Arch. Insect Biochem. Physiol., 101, e21553 .
[Zhang 2019] Zhang, Y.; Ma, C.; Dischert, W.; Soucaille, P.; Zeng, A.P. Engineering of phosphoserine aminotransferase increases the conversion of L-homoserine to 4-hydroxy-2-ketobutyrate in a glycerol-independent pathway of 1,3-propanediol production from glucose (2019), Biotechnol. J., 14, e1900003 .
[Yang 2018] Yang, C.; Stampouloglou, E.; Kingston, N.; Zhang, L.; Monti, S.; Varelas, X. Glutamine-utilizing transaminases are a metabolic vulnerability of TAZ/YAP-activated cancer cells (2018), EMBO Rep., 19, e43577 .
[Wulfert 2018] Wulfert, S.; Krueger, S. Phosphoserine aminotransferase1 is part of the phosphorylated pathways for serine biosynthesis and essential for light and sugar-dependent growth promotion (2018), Front. Plant Sci., 871, 1712 .
[Sekula 2018] Sekula, B.; Ruszkowski, M.; Dauter, Z. Structural analysis of phosphoserine aminotransferase (isoform 1) from Arabidopsis thaliana - the enzyme involved in the phosphorylated pathway of serine biosynthesis (2018), Front. Plant Sci., 9, 876 .
[Singh 2019] Singh, R.K.; Tomar, P.; Dharavath, S.; Kumar, S.; Gourinath, S. N-terminal residues are crucial for quaternary structure and active site conformation for the phosphoserine aminotransferase from enteric human parasite E. histolytica (2019), Int. J. Biol. Macromol., 132, 1012-1023 .
[Koivulehto 2020] Koivulehto, M.; Battchikova, N.; Korpela, S.; Khalikova, E.; Zavialov, A.; Korpela, T. Comparison of kinetic and enzymatic properties of intracellular phosphoserine aminotransferases from alkaliphilic and neutralophilic bacteria (2020), Open Chem., 18, 149-164 .